Organism: Drosophila melanogaster
Source: FlyPhoneDB2

Ligand -> receptor pairs (+ joins subunits):
- Delta -> N (high rank; annotation)
- Ser -> N (high rank; annotation)
- wry -> N (high rank; annotation)

Ligand-side genes: Delta (Neurogenic locus protein delta); Ser (Protein serrate); wry
Receptor genes: N (Neurogenic locus Notch protein)

Signalling family: NOTCH signaling pathway